Category: Corneal epithelial cells
Organism: Homo sapiens
Source: UniProt tissue, tissue

Members (6):
B3GNT7, B4GALT4, FLT1, GRHL2, PLCD3, PLCD4